GW 6471
Homo sapiens, Comparative Toxicogenomics Database, MeSH C449302

GW 6471 results in decreased activity of protein:
- PPARA (PMID 20520642)

Interactions in context:
- GW 6471 inhibits the reaction [pitavastatin results in increased expression of ABCA1 mRNA] (PMID 21554872)
- GW 6471 inhibits the reaction [Dibutyl Phthalate results in increased expression of FASN protein] (PMID 33508418)
- GW 6471 inhibits the reaction [[Oleic Acid co-treated with Dibutyl Phthalate] results in increased expression of FASN protein] (PMID 33508418)
- GW 6471 inhibits the reaction [Dibutyl Phthalate results in increased expression of GPAM protein] (PMID 33508418)
- GW 6471 inhibits the reaction [[Oleic Acid co-treated with Dibutyl Phthalate] results in increased expression of GPAM protein] (PMID 33508418)
- GW 6471 inhibits the reaction [Docosahexaenoic Acids inhibits the reaction [TNF protein results in increased expression of ICAM1 mRNA]] (PMID 31499122)
- GW 6471 inhibits the reaction [Docosahexaenoic Acids inhibits the reaction [TNF protein results in increased expression of ICAM1 protein]] (PMID 31499122)
- GW 6471 inhibits the reaction [mono-(2-ethylhexyl)phthalate results in increased expression of IFNL1 mRNA] (PMID 37611859)
- GW 6471 inhibits the reaction [mono-(2-ethylhexyl)phthalate results in increased expression of IFNL2 mRNA] (PMID 37611859)
- GW 6471 inhibits the reaction [Dibutyl Phthalate results in increased expression of PPARA protein] (PMID 33508418)
- GW 6471 inhibits the reaction [[Oleic Acid co-treated with Dibutyl Phthalate] results in increased expression of PPARA protein] (PMID 33508418)
- GW 6471 affects the reaction [Docosahexaenoic Acids affects the reaction [TNF protein affects the localization of and results in increased activity of RELA protein]] (PMID 31499122)
- GW 6471 inhibits the reaction [sargahydroquinoic acid inhibits the reaction [TNF protein affects the localization of RELA protein]] (PMID 25019995)
- GW 6471 inhibits the reaction [Dibutyl Phthalate results in increased expression of SREBF1 protein] (PMID 33508418)
- GW 6471 inhibits the reaction [[Oleic Acid co-treated with Dibutyl Phthalate] results in increased expression of SREBF1 protein] (PMID 33508418)

Effects on cell and tissue processes:
- GW 6471 inhibits the reaction [perfluorooctanoic acid results in increased cell population proliferation], in Breast, Epithelial Cells, Cell Line (PMID 29502166)
- GW 6471 inhibits the reaction [Docosahexaenoic Acids inhibits the reaction [TNF protein results in increased heterotypic cell-cell adhesion]], in THP-1 Cells (PMID 31499122)
- GW 6471 results in decreased ketone biosynthetic process, in Hep G2 Cells (PMID 32634519)
- [GW 6471 results in decreased ketone biosynthetic process] which results in decreased abundance of 3-Hydroxybutyric Acid, in Hep G2 Cells (PMID 32634519)
- [GW 6471 results in decreased ketone biosynthetic process] which results in decreased abundance of acetoacetic acid, in Hep G2 Cells (PMID 32634519)
- GW 6471 affects the reaction [Dibutyl Phthalate affects lipid droplet formation], in Hep G2 Cells (PMID 33508418)
- GW 6471 inhibits the reaction [palmidrol inhibits the reaction [[[TNF protein co-treated with IFNG protein] affects macromolecule localization] which affects the localization of Dextrans]], in Caco-2 Cells (PMID 31054246)
- GW 6471 inhibits the reaction [Pioglitazone inhibits the reaction [1-Methyl-4-phenylpyridinium results in increased positive regulation of cell death]], in Neural Stem Cells, Cell Line, Tumor (PMID 27366949)
